24-hydroxycholesterol
organism not stated, Comparative Toxicogenomics Database, MeSH C044563

Interactions in context:
- [CYP46A1 protein results in increased metabolism of Cholesterol] which results in increased chemical synthesis of 24-hydroxycholesterol (PMID 17532301)
- [CYP46A1 protein results in increased oxidation of Cholesterol] which results in increased chemical synthesis of 24-hydroxycholesterol (PMID 11514559)
- 24-hydroxycholesterol binds to and affects the activity of NR1H3 protein (PMID 11290837)
